Reaction class: C1y-C4a:C1y-*:C1x+O1a-C1b+O4a; O2x-O1a:C1z-*:C1x-C1b
KEGG reaction class RC00599 (atom-type changes at the reaction centre, the different atoms and the matched atoms)

Substrate-product pairs:
* Glycolaldehyde / L-Xylulose 1-phosphate

Reactions:
* L-Xylulose 1-phosphate <=> Glycerone phosphate + Glycolaldehyde (R01785)

Pathways:
* Pentose and glucuronate interconversions (rn00040)
* Metabolic pathways (rn01100)

Orthologs:
* rhamnulose-1-phosphate aldolase [EC:4.1.2.19] (K01629)
